andiconine + NADPH + O2 + H(+) = andilesin D + NADP(+) + H2O
Rhea reaction RHEA:82639

Participants:
- andiconine: CHEBI:232443; formula C25H30O5, charge 0; SMILES CC1(C)C(=O)C=C[C@@]2(C)C1CC[C@@]13C[C@@]4(C)C(=O)[C@@H]5C(=O)OC[C@]51[C@@](C)(C[C@H]32)C4=O
- NADPH [NADPH(4−)]: CHEBI:57783; formula C21H26N7O17P3, charge -4; SMILES NC(=O)C1=CN([C@@H]2O[C@H](COP(=O)([O-])OP(=O)([O-])OC[C@H]3O[C@@H](n4cnc5c(N)ncnc54)[C@H](OP(=O)([O-])[O-])[C@@H]3O)[C@@H](O)[C@H]2O)C=CC1
- O2 [dioxygen]: CHEBI:15379; formula O2, charge 0; SMILES O=O
- H(+) [hydron]: CHEBI:15378; formula H, charge 1; SMILES [H+]
- andilesin D: CHEBI:232444; formula C25H30O6, charge 0; SMILES CC12CC34CCC5C(C)(C)OC(=O)C=CC5(C)C3CC(C)(C1=O)C41COC(=O)C1C2=O
- NADP(+) [NADP(3−)]: CHEBI:58349; formula C21H25N7O17P3, charge -3; SMILES NC(=O)c1ccc[n+]([C@@H]2O[C@H](COP(=O)([O-])OP(=O)([O-])OC[C@H]3O[C@@H](n4cnc5c(N)ncnc54)[C@H](OP(=O)([O-])[O-])[C@@H]3O)[C@@H](O)[C@H]2O)c1
- H2O [water]: CHEBI:15377; formula H2O, charge 0; SMILES O
Reaction SMILES (left to right): [H][C@@]12C[C@@]3(C)C(=O)[C@@]4(C)C[C@]1(CCC1C(C)(C)C(=O)C=C[C@@]12C)[C@@]31COC(=O)[C@H]1C4=O.NC(=O)C1=CN([C@@H]2O[C@H](COP(=O)([O-])OP(=O)([O-])OC[C@H]3O[C@@H](N4C=NC5=C4N=CN=C5N)[C@H](OP(=O)([O-])[O-])[C@@H]3O)[C@@H](O)[C@H]2O)C=CC1.O=O.[H+]>>[H]C12CCC34CC5(C)C(=O)C6C(=O)OCC63C(C)(CC4([H])C1(C)/C=C\C(=O)OC2(C)C)C5=O.NC(=O)C1=CC=C[N+]([C@@H]2O[C@H](COP(=O)([O-])OP(=O)([O-])OC[C@H]3O[C@@H](N4C=NC5=C4N=CN=C5N)[C@H](OP(=O)([O-])[O-])[C@@H]3O)[C@@H](O)[C@H]2O)=C1.[H]O[H]
Status: approved, chemically balanced.
Cross-references: MetaCyc RXN-16087

Literature: PMID:25216349
